SCH 54388
Homo sapiens, Comparative Toxicogenomics Database, MeSH C110062

Effects on cell and tissue processes:
- [[[[[Felbamate results in increased xenobiotic metabolic process] which results in increased oxidation of SCH 54388] which results in increased chemical synthesis of 3-carbamoyl-2-phenylpropionaldehyde] which results in increased chemical synthesis of hydratropic aldehyde] which results in increased glutathionylation of hydratropic aldehyde] which results in increased cellular detoxification of aldehyde, in Liver (PMID 35786679)
- [[Felbamate results in increased xenobiotic metabolic process] which results in increased hydrolysis of Felbamate] which results in increased chemical synthesis of SCH 54388, in Liver (PMID 35786679)
- [[[Felbamate results in increased xenobiotic metabolic process] which results in increased hydrolysis of Felbamate] which results in increased chemical synthesis of SCH 54388] which results in increased glucuronidation of SCH 54388, in Liver (PMID 35786679)
- [Felbamate results in increased xenobiotic metabolic process] which results in increased oxidation of SCH 54388, in Liver (PMID 35786679)
- [[Felbamate results in increased xenobiotic metabolic process] which results in increased oxidation of SCH 54388] which results in increased chemical synthesis of 3-carbamoyl-2-phenylpropionaldehyde, in Liver (PMID 35786679)
- [[[Felbamate results in increased xenobiotic metabolic process] which results in increased oxidation of SCH 54388] which results in increased chemical synthesis of 3-carbamoyl-2-phenylpropionaldehyde] which results in increased chemical synthesis of 3-carbamoyloxy-2-phenylpropionic acid, in Liver (PMID 35786679)
- [[[Felbamate results in increased xenobiotic metabolic process] which results in increased oxidation of SCH 54388] which results in increased chemical synthesis of 3-carbamoyl-2-phenylpropionaldehyde] which results in increased chemical synthesis of 4-hydroxy-5-phenyl-1,3-oxazaperhydroin-2-one, in Liver (PMID 35786679)
- [[[Felbamate results in increased xenobiotic metabolic process] which results in increased oxidation of SCH 54388] which results in increased chemical synthesis of 3-carbamoyl-2-phenylpropionaldehyde] which results in increased chemical synthesis of hydratropic aldehyde, in Liver (PMID 35786679)
- [[[[Felbamate results in increased xenobiotic metabolic process] which results in increased oxidation of SCH 54388] which results in increased chemical synthesis of 3-carbamoyl-2-phenylpropionaldehyde] which results in increased chemical synthesis of hydratropic aldehyde] which results in increased glutathionylation of hydratropic aldehyde, in Liver (PMID 35786679)
